Reaction: 2,6-Dichlorohydroquinone + Oxygen + H2O <=> 2-Chloromaleylacetate + Hydrochloric acid
KEGG reaction R05408

[Equation]
2,6-Dichlorohydroquinone + Oxygen + H2O <=> 2-Chloromaleylacetate + Hydrochloric acid

[Compounds]
  H2O (C00001, H2O)
  Oxygen (C00007, O2)
  Hydrochloric acid (C01327, HCl)
  2-Chloromaleylacetate (C06329, C6H5ClO5)
  2,6-Dichlorohydroquinone (C07097, C6H4Cl2O2)

[Substrate-product pairs]
  2-Chloromaleylacetate / 2,6-Dichlorohydroquinone (RC02673)

[Pathways]
  Chlorocyclohexane and chlorobenzene degradation (map00361)
  Metabolic pathways (map01100)
  Microbial metabolism in diverse environments (map01120)
  Degradation of aromatic compounds (map01220)

[Enzymes]
  (EC 1.13.11.-)

[Orthologs]
  2,6-dichloro-p-hydroquinone 1,2-dioxygenase (pcpA, K15242)

[Comment]
  2,6-dichloro-p-hydroquinone 1,2-dioxygenase
